Visual diagram of the IFI16 DNA sensing pathways in HSV-1 infection
Tug of war: innate immunity and herpes simplex keratitis. Preston Nguyen, et al. Front Immunol. 2025;16(NA). PMC12426267, F3

A visual diagram of the IFI16 DNA sensing pathways in HSV-1 infection. IFI16 binds to dsDNA from HSV-1. In the first pathway, IFI16 binds to the specificity protein 1 (SP1), modulating SP1’s ability to regulate antiviral genes, which ultimately leads to the restriction of HSV-1 viral replication by inducing an antiviral state. In the second pathway, the STING-TBK1-IRF3 pathway is activated, leading to type I and type III IFN production. In the third pathway, IFI16 binds to the apoptosis-associated speck-like protein (ASC), which binds to procaspase 1 (proCasp-1), facilitating the activation of Casp-1 and completing the activation of the inflammasome. Casp-1 then cleaves pro-interleukin-1 beta (proIL-1β) so that it can become mature IL-1β, which is a highly inflammatory cell signaling molecule that leads to pyroptotic cell death

Text mining of the figure suggests these Homo sapiens genes: IFI16, SP1, AN, TBK1, CASP1
